One lipid class (a kind of Ganglioside GT1a alpha), from SwissLipids.
SMILES: [C@@]1(O[C@H]2[C@H]([C@H](O[C@H]([C@@H]2O)O[C@@H]3[C@H](O[C@@H](OC[C@@H]([C@@H](CCCCCCCCCCCCCCC)O)NC(=O)*)[C@@H]([C@H]3O)O)CO)CO)O[C@H]4[C@@H]([C@H]([C@@H](O)[C@H](O4)CO[C@]5(O[C@]([C@@H]([C@H](C5)O)NC(C)=O)([C@@H]([C@H](O)CO)O)[H])C([O-])=O)O[C@@H]6O[C@@H]([C@@H]([C@@H]([C@H]6O)O[C@]7(O[C@]([C@@H]([C@H](C7)O)NC(C)=O)([C@@H]([C@@H](CO)O)O)[H])C([O-])=O)O)CO)NC(C)=O)(O[C@]([C@H](NC(=O)C)[C@H](C1)O)([C@@H]([C@H](O)CO)O)[H])C([O-])=O

Name of this entry: Ganglioside GT1a alpha(d18:0).